Organism: Homo sapiens
Category: Metabolite Pathway / Disease

Summary
The BCR-ABL fusion protein is a cytoplasm-targeted constitutively active tyrosine kinase that causes uninhibited cell proliferation via signalling cascades. This fusion protein is the result of a genetic abnormality known as the Philadelphia chromosome in which Abelson Murine Leukemia viral oncogene homolog 1 (ABL1) translocates within the Breakpoint Cluster Region (BCR) gene on chromosome 22. The action of BCR-ABL produces chronic myelogenous leukemia (CML), a cancer characterized by increased and unregulated growth of white blood cells in the bone marrow and the accumulation of these cells in the blood. Physiologically, ABL is a tyrosine kinase involved with cell growth that moves between the nucleus and the cytoplasm. Upon fusion with BCR, the oncoprotein is constitutively activated due to a preference for dimerization or tetramerization promoting subsequent autophosphorylation, and it is retained in the cytoplasm. BCR-ABL activates several oncogenic pathways which promote increased cell proliferation and survival including the MAPK/ERK Pathway, the JAK-STAT Pathway, and the PI3K/Akt pathway. BCR-ABL forms a complex with GRB2, GAB2, and SOS that activates Ras (converted from its inactive GDP-bound state to the active GTP-bound state). Ras signalling triggers the MAPK/ERK pathway which stimulates abnormal cell proliferation through regulation of transcription and translation. The BCR-ABL/GRB2/GAB2/SOS complex also activates STAT5 either through direct phosphorylation or indirectly through JAK2 kinase to promote survival. Additionally, JAK2 kinase activates the MYC transcription factor for growth-related genes. The PI3K/Akt pathway can be activated either via the BCR-ABL/GRB2/GAB2/SOS complex or the BCR-ABL/CRK/CRKL/CBL/PI3K complex. Akt functions in: (1) increasing cell proliferation by promoting the degradation of p27 (CDKN1B) through the upregulation of SKP2; (2) enhancing protein translation (and subsequently increasing cell proliferation) by activating mTOR kinase; (3) and preventing apoptosis to ensure survival by inhibiting both FOXO transcription factors and the protein Bcl2-associated agonist of cell death (BAD) as well as activating MDM2 which inhibits the tumour suppressor p53.

Regulation
Ras activates (+) RAF
BCR-ABL/GRB2/GAB2/SOS1 complex (BCR-ABL1, GRB2, GAB2, SOS1) activates (+) Ras
MEK activates (+) MAPK
RAF activates (+) MEK
BCR-ABL/CRK/CRKL/CBL/PI3K complex (CRKL, BCR-ABL1, CRK, CBL, PIK3R1) activates (+) Akt
BCR-ABL/GRB2/GAB2/SOS1 complex (BCR-ABL1, GRB2, GAB2, SOS1) activates (+) BCR-ABL/CRK/CRKL/CBL/PI3K complex (CRKL, BCR-ABL1, CRK, CBL, PIK3R1)
Akt inhibits (-) FOXO
S-phase kinase-associated protein 2 (SKP2) inhibits (-) cyclin-dependent kinase inhibitor 1B
Akt activates (+) S-phase kinase-associated protein 2 (SKP2)
Serine/threonine-protein kinase mTOR (MTOR) activates (+) 70 kDa ribosomal protein S6 kinase
Akt activates (+) Serine/threonine-protein kinase mTOR (MTOR)
Bcl2-associated agonist of cell death (BAD) inhibits (-) Bcl-2-like protein 1 (BCL2L1)
Akt inhibits (-) Bcl2-associated agonist of cell death (BAD)
E3 ubiquitin-protein ligase Mdm2 (MDM2) inhibits (-) Cellular tumor antigen p53 (TP53)
Akt activates (+) E3 ubiquitin-protein ligase Mdm2 (MDM2)
BCR-ABL/GRB2/GAB2/SOS1 complex (BCR-ABL1, GRB2, GAB2, SOS1) activates (+) Tyrosine-protein kinase JAK2 (JAK2)
BCR-ABL/GRB2/GAB2/SOS1 complex (BCR-ABL1, GRB2, GAB2, SOS1) activates (+) STAT5A homodimer complex
Tyrosine-protein kinase JAK2 (JAK2) activates (+) STAT5A homodimer complex
Tyrosine-protein kinase JAK2 (JAK2) activates (+) Myc proto-oncogene protein (MYC)

Proteins
Ras; RAF; MEK; MAPK; Akt; S-phase kinase-associated protein 2 (SKP2, Q13309); E3 ubiquitin-protein ligase CBL (CBL, P22681); Serine/threonine-protein kinase mTOR (MTOR, P42345); Ribosomal protein S6 kinase beta-1 (RPS6KB1, P23443); Phosphatidylinositol 3-kinase regulatory subunit alpha (PIK3R1, P27986); Bcl2-associated agonist of cell death (BAD, Q92934); GRB2-associated-binding protein 2 (GAB2, Q9UQC2); Cyclin-dependent kinase inhibitor 1B (CDKN1B, P46527); Bcl-2-like protein 1 (BCL2L1, Q07817); Growth factor receptor-bound protein 2 (GRB2, P62993); Cellular tumor antigen p53 (TP53, P04637); Tyrosine-protein kinase JAK2 (JAK2, O60674); Signal transducer and activator of transcription 5A (STAT5A, P42229); Myc proto-oncogene protein (MYC, P01106); Son of sevenless homolog 1 (SOS1, Q07889); Adapter molecule crk (CRK, P46108); Bcr-abl1 fusion protein (BCR-ABL1, A8E194); E3 ubiquitin-protein ligase Mdm2 (MDM2, Q00987); FOXO; Crk-like protein (CRKL, P46109)

References
PMID 17853901, PMID 21098337, PMID 22156549, PMID 15719031, PMID 1322798, PMID 10051406, PMID 8491186, PMID 10068651, PMID 9628581, PMID 16554811, PMID 22827337, PMID 11868160, PMID 17143285, PMID 1630456, PMID 8378094, PMID 8657152, PMID 8361759

Pathway: BCR-ABL Action in CML Pathogenesis (SMP0031692, PW032590)